Organism: Chlamydia trachomatis serovar D (strain ATCC VR-885 / DSM 19411 / UW-3/Cx)

Member: 2-dehydro-3-deoxyphosphooctonate aldolase, gene kdsA (CT_655), UniProt P0CD74, EC 2.5.1.55
  D-arabinose 5-phosphate + phosphoenolpyruvate + H2O = 3-deoxy-alpha-D-manno-2-octulosonate-8-phosphate + phosphate [RHEA:14053]
  Location: Cytoplasm
Member: 3-deoxy-manno-octulosonate cytidylyltransferase, gene kdsB (CT_182), UniProt P0CD75, EC 2.7.7.38
  3-deoxy-alpha-D-manno-oct-2-ulosonate + CTP = CMP-3-deoxy-beta-D-manno-octulosonate + diphosphate [RHEA:23448]
  Location: Cytoplasm
  Function: Activates KDO (a required 8-carbon sugar) for incorporation into bacterial lipopolysaccharide in Gram-negative bacteria.
  Evidence for the pathway: by sequence model

Pathway: lipopolysaccharide biosynthesis (bacterial outer membrane biogenesis) in Chlamydia trachomatis serovar D (strain ATCC VR-885 / DSM 19411 / UW-3/Cx).
